Ubiquinone dehydrogenase deficiency
Organism: Homo sapiens
Source: DisGeNet, disease

Members (10):
BCS1L, CYC1, LYRM7, MT-CYB, TTC19, UQCC2, UQCC3, UQCRB, UQCRC2, UQCRQ